MNXR200091: phospholipid-hydroperoxide glutathione peroxidase

Reaction: (11S)-hydroperoxy-(4Z,7Z,9E,13Z,16Z,19Z)-docosahexaenoate + 2 glutathione = glutathione disulfide + 11S-HDoHE + H2O
Mass and charge balanced.
EC numbers: 1.11.1.12 (phospholipid-hydroperoxide glutathione peroxidase)

The same reaction in each source database:
- MetaCyc RXN-23506: (11S)-HpDHA + 2 glutathione => 11S-HDoHE + glutathione disulfide + H2O
